EC 3.1.11.5: exodeoxyribonuclease V (BRENDA) (part 2 of 3)
Reaction: Exonucleolytic cleavage (in the presence of ATP) in either 5'- to 3'- or 3'- to 5'-direction to yield 5'-phosphooligonucleotides

Substrates and products (continued):
- single stranded DNA + H2O -> 5'-phosphomonoester oligonucleotides (also endonuclease activity on circular DNA); Haemophilus influenzae, Escherichia coli [Telander Muskavitch 1981, Goldmark 1972, Van Dorp 1975, Orlosky 1976, Palas 1990, Masterson 1992]
- single stranded DNA + H2O -> 5'-phosphomonoester oligonucleotides (degrades only single stranded DNA from 5'-end); Saccharomyces cerevisiae [Burgers 1988]
- single stranded DNA + H2O -> 5'-phosphomonoester oligonucleotides (endonuclease activity is ATP dependent in recBC enzyme); Escherichia coli [Palas 1990]
- single stranded DNA + H2O -> 5'-phosphomonoester oligonucleotides (no endonuclease activity); Saccharomyces cerevisiae [Burgers 1988]
- single stranded DNA + H2O -> 5'-phosphomonoester oligonucleotides (no exonuclease activity in recD null mutants); Escherichia coli [Palas 1990]
- single stranded DNA + H2O -> 5'-phosphomonoester oligonucleotides (no stimulation with ATP); Escherichia coli [Banfalvi 1983]
- single stranded DNA + H2O -> 5'-phosphomonoester oligonucleotides (not ATP dependent); Saccharomyces cerevisiae [Burgers 1988]
- single stranded DNA + H2O -> 5'-phosphomonoester oligonucleotides (rate of degradation is less than double-stranded DNA); Alcaligenes faecalis, Haemophilus influenzae, Bacillus subtilis, Escherichia coli, Mycolicibacterium smegmatis, Streptococcus pneumoniae, Bacillus cereus, Micrococcus luteus, Brevibacillus laterosporus [Telander Muskavitch 1981]
- single stranded DNA + H2O -> 5'-phosphomonoester oligonucleotides (reduced activity in recB2109CD mutant); Escherichia coli [Eggleston 1993]

Cofactors:
- the ATP analogue ADPNP binds in the ATP-binding site of the RecB subunit; Escherichia coli [Wilkinson 2016]
- ATP; Escherichia coli [Chedin 2002, Leung 2018]
- ATP (ATP-binding site in the RecB subunit); Escherichia coli [Wilkinson 2016]
- ATP (required); Bacillus subtilis [Chedin 2002]
- ATP (the unwinding of); Escherichia coli [Blanco 2001]
- ATP (when the concentration of ATP is greater than that of Mg2+ ions, RecBCD unwinds the DNA and nicks the Chi-containing strand of DNA a few nucleotides to the 3' side of the core sequence, continued unwinding produces 3'-ended ss DNA for strand exchange by RecA); Escherichia coli [Amundsen 2019]

Metals and ions:
- Ca2+ (DNA-dependent ATPase unaffected); Escherichia coli [Rosamond 1979]
- Ca2+ (double-stranded DNA exonuclease and single-stranded DNA exonuclease and endonuclease activities completely inhibited); Escherichia coli [Rosamond 1979]
- Ca2+ (inhibitory in the presence of Mg2+); Escherichia coli [Wright 1971]
- Ca2+ (inhibitory on helicase activity in the presence of Mg2+); Escherichia coli [Roman 1989b]
- Ca2+ (slight activation of ssDNA nuclease activity of RecB30); Escherichia coli [Sun 2006]
- Cd2+ (inhibitory in the presence of Mg2+); Escherichia coli [Wright 1971]
- Co2+ (activation of ssDNA nuclease activity of RecB30); Escherichia coli [Sun 2006]
- Co2+ (stimulates at 1-2 mM); Alcaligenes faecalis [Young 1981]
- Cu2+ (slight activation of ssDNA nuclease activity of RecB30); Escherichia coli [Sun 2006]
- Mg2+; Escherichia coli [Lehman 1971, Wright 1971, Oishi 1969]
- Mg2+ (activates); Escherichia coli [Roberts 2011]
- Mg2+ (activation of ssDNA nuclease activity of RecB30); Escherichia coli [Sun 2006]
- Mg2+ (produces intermediates); Alcaligenes faecalis [Young 1981]
- Mg2+ (required); Bacillus subtilis, Escherichia coli [Chedin 2002, Leung 2018, Wilkinson 2016, Amundsen 2019]
- Mg2+ (required, optimal concentration around 3-12 mM); Alcaligenes faecalis, Haemophilus influenzae, Bacillus subtilis, Escherichia coli, Mycolicibacterium smegmatis, Pseudomonas aeruginosa, Streptococcus pneumoniae, Bacillus cereus, Micrococcus luteus, Brevibacillus laterosporus, Saccharomyces cerevisiae [Telander Muskavitch 1981, Burgers 1988, Young 1981, Eggleston 1993]
- Mg2+ (the nuclease activities of wild-type enzyme is sensitive to the concentration of free magnesium ions in solution); Escherichia coli [Arnold 2000]
- Mn2+; Escherichia coli [Lehman 1971]
- Mn2+ (activation of ssDNA nuclease activity of RecB30); Escherichia coli [Sun 2006]
- Mn2+ (acts processively); Alcaligenes faecalis [Young 1981]
- Mn2+ (inhibitory in the presence of Mg2+); Escherichia coli [Wright 1971]
- Mn2+ (less effective than Mg2+); Alcaligenes faecalis, Haemophilus influenzae, Bacillus subtilis, Escherichia coli, Mycolicibacterium smegmatis, Pseudomonas aeruginosa, Streptococcus pneumoniae, Bacillus cereus, Micrococcus luteus, Brevibacillus laterosporus [Telander Muskavitch 1981, Oishi 1969]
- Mn2+ (more effective as Mg2+); Alcaligenes faecalis [Young 1981]
- Ni2+ (slight activation of ssDNA nuclease activity of RecB30); Escherichia coli [Sun 2006]
- Zn2+ (slight activation of ssDNA nuclease activity of RecB30); Escherichia coli [Sun 2006]

Activators (+):
- mechanism of nuclease activation, an alpha-helix (residues 913-922) within the linker region (residues 870-940) of RecB, that connects the C-terminal nuclease domain to the N-terminal helicase domains, sits in the nuclease active site thus blocking access, overview. The nuclease activity of the RecBCD complex is attenuated in the initiation complex prior to binding ATP, because the nuclease requires ssDNA to be fed into it by the helicase activities of the complex; Escherichia coli [Wilkinson 2016]
- 3',5'-cyclic AMP (less effective than ATP); Escherichia coli [Oishi 1969]
- 5'-AMP (less effective than ATP); Escherichia coli [Oishi 1969]
- adenine (less effective than ATP); Escherichia coli [Oishi 1969]
- adenosine (less effective than ATP); Escherichia coli [Oishi 1969]
- ADP (less effective than ATP); Escherichia coli [Oishi 1969]
- bovine serum albumin (2-3fold stimulation); Escherichia coli [Goldmark 1972, Karu 1973]
- bovine serum albumin (required for endonuclaes activity); Escherichia coli [Goldmark 1972]
- CTP (less effective than ATP); Escherichia coli [Oishi 1969]
- dATP (nearly as effective as ATP); Escherichia coli [Telander Muskavitch 1981]
- dCTP (less effective than ATP); Escherichia coli [Oishi 1969]
- GTP (less effective than ATP); Escherichia coli [Oishi 1969]
- NaCl (ATP molecules hydrolyzed per base pair unwound slightly increased); Escherichia coli [Roman 1989a]
- RNA-DNA hybrid (activates ATPase only); Escherichia coli [Karu 1973]
- S-adenosylmethionine (less effective than ATP); Escherichia coli [Oishi 1969]
- TTP (less effective than ATP); Escherichia coli [Oishi 1969]
- UTP (less effective than ATP); Escherichia coli [Oishi 1969]

Inhibitors (-):
- RecBCD degradation of DNA is inhibited by either cisplatin-damaged or UV-damaged DNA sequences. A DNA-targeted 9-aminoacridinecarboxamide cisplatin analogue is also found to inhibit RecBCD activity. The three different DNA damaging agents, UV light, cisplatin and 9AmAcPtCl2, are examined, all strongly inhibit the activity of RecBCD; Escherichia coli [Leung 2018]
- The overall inhibition is length dependent, the longer the oligonucleotide the more effective the inhibition. The oligonucleotide Chi+ oligonucletides inhibit the activities of enzyme much more than do the oligonucleotides Chi0.; Escherichia coli [Kulkarni 2004]
- lambda Gam, by inhibiting host RecBCD nuclease activity, helps to improve the efficiency of lambda Red-mediated recombination with linear double-strand DNA; Escherichia coli [Datta 2008]
- the tether (amino acids 881-899 of RecB) amino-acid composition, like the tether length, can strongly affect the ability ofRecBCD to respond to Chi and to promote recombination; Escherichia coli [Amundsen 2019]
- abc protein (anti recBCD; binds the recBCD enzyme and inhibits recombination but not exonuclease activity; gamma-protein analog encoded by bacteriophage P22); Escherichia coli [Murphy 1994]
- ATP; Escherichia coli [Banfalvi 1983]
- ATP (0.2 mM and higher concentrations inhibits phosphodiester hydrolysis); Alcaligenes faecalis [Young 1981]
- ATP (0.2 mM and higher concentrations inhibits phosphodiester hydrolysis; neither the rate nor the extent of hydrolysis of single-stranded DNA nor ATP is affected); Escherichia coli, Bacillus subtilis [Eichler 1977, Doly 1981]
- bacteriophage Mu (induction of bacteriophage Mu causes inhibition of exonuclease V); Escherichia coli [Schaus 1980]
- d(GATCATTACTAGGCAGGTGG) (3'20-merChio); Escherichia coli [Kulkarni 2004]
- d(GATCATTACTAGGCTGGTGG) (3'20-merChi+); Escherichia coli [Kulkarni 2004]
- d(GATTAGGCaGGTGG) (3'14-merChio); Escherichia coli [Kulkarni 2004]
- d(GATTAGGCTGGTGG) (3'14-merChi+); Escherichia coli [Kulkarni 2004]
- d(GCAGGTGG) (8-merChio); Escherichia coli [Kulkarni 2004]
- d(GCAGGTGGGATCATTACTAG) (5'20-merChio); Escherichia coli [Kulkarni 2004]
- d(GCAGGTGGGATTAG) (5'14-merChio); Escherichia coli [Kulkarni 2004]
- d(GCTGGTGG) (8-merChi+); Escherichia coli [Kulkarni 2004]
- d(GCTGGTGGGATCATTACTAG) (5'20-merChi+); Escherichia coli [Kulkarni 2004]
- d(GCTGGTGGgattag) (5'14-merChi+); Escherichia coli [Kulkarni 2004]
- d(TACTAGGCaGGTGGGATCAT) (20-merChio); Escherichia coli [Kulkarni 2004]
- d(TACTAGGCTGGTGGGATCAT) (20-merChi+); Escherichia coli [Kulkarni 2004]
- d(TAGGCaGGTGGGAT) (14-merChio); Escherichia coli [Kulkarni 2004]
- d(TAGGCTGGTGGGAT) (14-merChi+); Escherichia coli [Kulkarni 2004]
- E. coli Bacteriophage proteins; Escherichia coli [Telander Muskavitch 1981]
- E. coli single stranded DNA binding protein (ATPase activity complete inhibited by SSB); Escherichia coli [Roman 1989a]
- E. coli single stranded DNA binding protein (SSB); Escherichia coli [Telander Muskavitch 1981]
- Gamma-protein (binds the recBCD enzyme and inhibits ATPase, exonuclease and endonuclease and helicase activity); Escherichia coli [Murphy 1991]
- Gamma-protein (protein encoded by gam gene of bacteriophage lambda); Escherichia coli [Karu 1975]
- NaCl; Saccharomyces cerevisiae [Burgers 1988]
- NaCl (inhibitory at 40 mM and higher concentrations); Escherichia coli [Wright 1971, Van Dorp 1975]
- NaCl (inhibitory to helicase activity); Escherichia coli [Roman 1989b]
- pyridoxal 5'-phosphate; Escherichia coli [Telander Muskavitch 1981]
- small DNA fragments; Bacillus subtilis [Telander Muskavitch 1981]
- thermostable protein; Bacillus subtilis [Telander Muskavitch 1981]

KM:
- 0.00000013 mM for Double-stranded DNA (DNA-dependent ATPase activity); Escherichia coli [Roman 1989a]
- 0.0000006 mM for Double-stranded DNA (unwinding activity); Escherichia coli [Roman 1989b]
- 0.000001 mM for Double-stranded DNA; Micrococcus luteus [Palitti 1979]
- 0.007 mM for oligonucleotide (polydT)8 polydA; Saccharomyces cerevisiae [Burgers 1988]
- 0.043 mM for ATP; Escherichia coli [Oishi 1969]
- 0.048 mM for dATP; Escherichia coli [Oishi 1969]
- 0.085 mM for ATP (DNA-dependent ATPase activity); Escherichia coli [Roman 1989a]
- 0.09 mM for ATP; Alcaligenes faecalis [Young 1981]
- 0.13 mM for ATP (unwinding activity); Escherichia coli [Roman 1989b]
- 0.15 mM for ATP; Bacillus subtilis [Doly 1981]
- 134 mM for 34-mer ssDNA (25°C); Escherichia coli [Sun 2006]
- 315 mM for Double-stranded DNA (25°C); Escherichia coli [Sun 2006]

kcat:
- The corrected unwinding rate is 443 base pairs 1/sec, which is due to a single molecule of enzyme that bound to the free double-stranded DNA end opposite the bead, and both translocates and unwinds the DNA in an ATP-dependent manner once the DNA entered the ATP channel. The rate of unwinding increases with increasing ATP concentration and increasing temperature; Escherichia coli [Blanco 2001]
- 1.4 s-1 for 34-mer ssDNA (25°C); Escherichia coli [Sun 2006]
- 250 s-1 for ATP (DNA-unwinding activity); Escherichia coli [Roman 1989b]
- 3.7 s-1 for Double-stranded DNA (25°C); Escherichia coli [Sun 2006]
- 740 s-1 for ATP (DNA-dependent ATPase activity); Escherichia coli [Roman 1989a]

Specific activity:
- 0.024 µmol/min/mg; Escherichia coli [Oishi 1969]
- 0.4 µmol/min/mg; Escherichia coli [Van Dorp 1975]
- 0.7 µmol/min/mg; Escherichia coli [Telander Muskavitch 1981]

Function:
- the SH3 domain interacts with the ssDNA tail in a location different to that normally occupied by a peptide in canonical eukaryotic SH3 domains, thus retaining the potential to bind peptide at the same time as the ssDNA tail, interactions with the 5'-tail and the RecD subunit, overview. The N-terminal domain of RecD contacts the 2B domain of RecC and the conformational change in RecD has significant effects on the conformation of the RecC subunit. The RecB nuclease domain bridges a gap between the 1A and 2B domains of RecC and the conformational changes cause a significant shift in position of the RecB nuclease relative to these domains that reveals the mechanism for nuclease activation. Interaction between the 2B domain of RecD and the RecB subunit has a number of consequences, analysis of conformational changes that proceed from the initiation complex to nuclease activation; Escherichia coli [Wilkinson 2016]
- the tether (amino acids 881-899) of RecB is essential for Chi's stimulation of recombination. The tether can be lengthened somewhat without alteration of Chi's control, but a too-long tether significantly reduces Chi's control of RecBCD; Escherichia coli [Amundsen 2019]
- malfunction (individual null-mutations of all three genes, recC, recB, and recD, or the deletion of whole recCBD operon of Pseudomonas syringae, lead to growth inhibition at low temperature, and sensitivity to UV and mitomycin C. Viability of the mutant cells drops drastically at 4°C, and the mutants accumulate linear chromosomal DNA and shorter DNA fragments in higher amounts compared to 22°C); Pseudomonas syringae [Pavankumar 2010]
- metabolism (enzyme RecBCD's repair of DNA is controlled by Chi, overview); Escherichia coli [Amundsen 2019]
- metabolism (the RecBCD/AddAB complexes are highly processive helicase/nuclease machines that digest DNA from the broken end until they encounter a crossover hotspot instigator (Chi) sequence. At this point their activities are modulated to produce a 3-tailed duplex onto which RecA is loaded); Escherichia coli [Wilkinson 2016]
- physiological function (RecBCD (exonuclease V) plays a critical role in recombinational DNA repair. Escherichia coli RecBCD is involved in recombinational repair of double-strand breaks that are caused by defective DNA replication and other DNA damaging agents. Unrepaired DNA damage caused by cisplatin or UV light can lead to defective DNA replication and the production of double-strand breaks. Presence of adducts on the DNA double-helix can have major consequences for the efficient functioning of DNA repair enzymes. Escherichia coli RecBCD (exonuclease V) is involved in recombinational repair of double-strand breaks that are caused by defective DNA replication, DNA damaging agents and other factors. The holoenzyme possesses a bipolar helicase activity which helps unwind DNA from both 3'- and 5'-directions and is coupled with a potent exonuclease activity that is also capable of digesting DNA from both 3'- and 5'-ends); Escherichia coli [Leung 2018]
- physiological function (RecBCD-type helicase-nuclease (RecBCD) catalyses the processing of double-stranded DNA breaks for repair by homologous recombination. The enzyme complex is a highly processive, duplex unwinding and degrading machine that requires tight regulation. The nuclease activity of the complex is activated once unwinding progresses); Escherichia coli [Wilkinson 2016]
- physiological function (RecD associates with two other proteins RecB and RecC to produce RecBCD enzyme, which is involved in homologous recombination and DNA repair in many bacteria, including Escherichia coli. All three subunits of the RecBCDPs enzyme are essential for DNA repair and growth of Pseudomonas syringae at low temperatures of 4°C. The RecD requirement is only a function of the RecBCD complex in the bacterium. The RecBCD pathway protects the Antarctic bacterium from cold-induced DNA damages, and is critically dependent on the helicase activities of both RecB and RecD subunits, but not on the nuclease of RecBCDPs enzyme); Pseudomonas syringae [Pavankumar 2010]
- physiological function (after transposition of phage Mu into the Escherichia coli chromosome, the flanking DNA is degraded, and the 5-bp gaps left in the target are repaired to generate a simple Mu insertion. The first event in repair is removal of the flanking DNA by RecBCD exonuclease, whose entry past the N-protein block is licensed by the transpososome. When RecBCD is allowed entry into the flanking DNA, it degrades this DNA until it arrives at the transpososome, which presents a barrier for further RecBCD movement. RecBCD action is required for stimulating endonucleolytic cleavage within the transpososome-protected DNA, leaving 4-nt flanks outside both Mu ends); Escherichia coli [Choi 2014]
- physiological function (repair of DNA double-strand breaks uses a highly conserved helicase-nuclease complex to unwind DNA from a broken end and cut it at specific DNA sequences called Chi. In Escherichia coli the RecBCD enzyme also loads the DNA strand exchange protein RecA onto the newly formed end, resulting in a recombination hotspot at Chi. Chi hotspots regulate multiple RecBCD activities by altering RecBCD's conformation, which is proposed to include the swinging of the RecB nuclease domain on the 19-amino-acid tether connecting the helicase and nuclease domains. Proper control of RecBCD by Chi requires that the tether be long enough and appropriately flexible. A model, in which the swing-time of the nuclease domain determines the position of Chi-dependent and Chi-independent cuts and Chi hotspot activity, is established. Generation of a molecular model for Chi-dependent nuclease swinging, and predictions of the nuclease-swing model, overview); Escherichia coli [Amundsen 2019]
- physiological function (type I DNA restriction/modification systems are oligomeric enzymes capable of switching between a methyltransferase function on hemimethylated host DNA and an endonuclease function on unmethylated foreign DNA. Reuse of the methyltransferase subunits is possible so that restriction proceeds until the restriction subunits are depleted. RecBCD exonuclease halts restriction and does not assist recycling, influence of RecBCD on the EcoKI type I restriction enzyme, overview); Escherichia coli [Roberts 2011]

Localisation:
- nucleus; Saccharomyces cerevisiae [Burgers 1988]

Variants:
- RecB mutants that cannot bind or hydrolyze ATP are completely defective for DNA recombination; Escherichia coli [Chedin 2002]
- deletion of amino acids 881-899 (DELTA19) of RecB, the entire tether. The resulting mutant DELTA19 is recombination-deficient and has no detectable Chi activity. The mutant retained nuclease activity, demonstrating that it is not a null mutant. Additional construction of RecB mutants lacking one or another part of the tether. Inserting two foreign tethers, to make the tether 57 amino acids long, both reduce Chi activity and recombination proficiency to about the same level as that of RecBCD with the 38-amino-acid tethers. None of the mutants reported increases Chi hotspot activity. RecBCD enzymatic activities coincide with the genetic activities of the tether mutants; Escherichia coli [Amundsen 2019]
- disruption of genes in the recCBD operon and creation of DELTArecC, DELTArecB, DELTArecD, and DELTArecCBD strains of Pseudomonas syringae Lz4W; Pseudomonas syringae [Pavankumar 2010]
- in mutants carrying either recB2109 or recD1903, which do not exhibit significant nuclease activities, the prophage progressively loses its capacity for both site-specific and general recombination; Escherichia coli [Vlahovic 2000]
- recBC1010D, recBC1041D and recBCD1013 mutants have less than 0.2% of the exonuclease activity of wild-type enzyme. recBC1010D and recBC1041D produce RecD but fail to assemble it into holoenzyme; Escherichia coli [Amundsen 2002]
- the mutant RecB2109CD degrades the double-stranded DNA primarily in the 5 to 3 direction, producing processed double-stranded DNA with a 3-terminal overhang, the mutant is unable to coordinate the loading of RecA protein onto the single-stranded DNA produced, this inability can be responsible for recB2109 recombination defect observed in vivo; Escherichia coli [Arnold 2000]
- the recombination deficiency of the RecBC1004D-chi interaction can be overcome by the enhanced ability of RecA730 to assemble on single-stranded DNA in vitro and in vivo; Escherichia coli [Handa 1004]
- D1067A (chi is not a hot-spot for recombination in the mutant, the mutant is sligthtly defective for recombinational repair); Escherichia coli [Jockovich 2001]
- D1067A The mutation in the carboxyl-terminal nuclease domain of the RecB subunit abolishes nuclease activity on both single- and double-stranded DNA but the mutant enzyme is active as helicase. The mutant is unable to produce chi-specific fragments from either strand of a chi-containing double-stranded DNA substrate.; Escherichia coli [Wang 2000]
- D1080A (Comparison: recB(D1080A)CD is recombinant-deficient, and sensitive to DNA damaging agents, and the purified enzyme failed to load RecA during DNA winding. recB(D1080A)C is recombinant-proficient and resistant to DNA damaging agents, and the mutant is active RecA loading assay.); Escherichia coli [Amundsen 2000]
- D1080A (chi is not a hot-spot for recombination in the mutant, the mutant is sligthtly defective for recombinational repair); Escherichia coli [Jockovich 2001]
- D1118A (site-directed mutagenesis, inactivation in the nuclease center of RecB); Pseudomonas syringae [Pavankumar 2010]
- K1082A (chi is not a hot-spot for recombination in the mutant, the mutant is sligthtly defective for recombinational repair); Escherichia coli [Jockovich 2001]
- K1082Q The mutation in the carboxyl-terminal nuclease domain of the RecB subunit abolishes nuclease activity on both single- and double-stranded DNA but the mutant enzyme is active as helicase. The mutant is unable to produce chi-specific fragments from either strand of a chi-containing double-stranded DNA substrate.; Escherichia coli [Wang 2000]
- K177Q (involved in ATP binding site of the recD protein); Escherichia coli [Masterson 1992]
- K229Q (site-directed mutagenesis, inactivation of the ATPase active site of RecD); Pseudomonas syringae [Pavankumar 2010]
- K29Q (site-directed mutagenesis, inactivation of the ATPase active site of RecB); Pseudomonas syringae [Pavankumar 2010]
- Y1081A The mutation in the carboxyl-terminal nuclease domain of the RecB subunit exhibits substantial nuclease activity.; Escherichia coli [Wang 2000]
- Y1081F The mutation in the carboxyl-terminal nuclease domain of the RecB subunit exhibits essentially wild-type levels of activity.; Escherichia coli [Wang 2000]
- Y1114A The mutation in the carboxyl-terminal nuclease domain of the RecB subunit exhibits substantial nuclease activity.; Escherichia coli [Wang 2000]
- Y1114F The mutation in the carboxyl-terminal nuclease domain of the RecB subunit exhibits essentially wild-type levels of activity.; Escherichia coli [Wang 2000]

Subunits:
- structure of the SH3-fold RecD 2B domain, overview; Escherichia coli [Wilkinson 2016]
- the difference between the AddAB and RecBCD enzymes is that the two enzyme have a very different subunit composition, the AddA subunit is a direct homologue of the RecB subunit, the helicases of each complex; Bacillus subtilis [Chedin 2002]
- dimer (1 * 135000 + 1 * 141000, addA and addB gene encode two subunits of enzyme, the enzyme carries two homologous nuclease domains); Bacillus subtilis [Chedin 2002]
- dimer (1 * 140000 + 1 * 128000, dissociation by boiling, SDS-PAGE); Escherichia coli [Telander Muskavitch 1981, Goldmark 1972]
- dimer (1 * 155000 + 1 * 140000, protease inhibitor phenylmethylsulfonyl flouride was added); Bacillus subtilis [Telander Muskavitch 1981]
- dimer (1 * 170000 + 1 * 60000, glycerol gradient sedimentation); Escherichia coli [Telander Muskavitch 1981]
- heterotrimer; Yersinia pestis, Vibrio cholerae, Pseudomonas aeruginosa, Shewanella putrefaciens, Pasteurella multocida, Vibrio vulnificus, Escherichia coli, Proteus mirabilis [Gurung 2020]
- heterotrimer (RecB, RecC and RecD, The C-terminus of RecC: 35000 Da, is required for assembly of the RecD subunit into enzyme holoenzyme but not for recombination proficiency. The N-terminus of RecC: 95000 Da, contains functions essential for recombination and is also required for chi activity. RecD is essential for nuclease activity, regulation by the recombination hotspot Chi, and high affinity for DNA ends. RecC interacts with RecD to form a heterotrimer only in the presence of RecB.); Escherichia coli [Amundsen 2002]
- heterotrimer (complex of three RecB, RecC, RecD proteins); Escherichia coli [Chedin 2002]
- heterotrimer RecB, RecC and RecD subunits, The nuclease active site on the RecB 30000 Da domain is the universal nuclease active site of enzyme that is responsible for single-stranded DNA degradation in both directions.; Escherichia coli [Wang 2000]
- pentamer (1 * 81000 + 1 * 70000 + 1 * 62000 + 1 * 52500 + 1 * 42500, no addition of protease inhibitor); Bacillus subtilis [Telander Muskavitch 1981, Doly 1981]
- trimer; Escherichia coli [Telander Muskavitch 1981, Finch 1986a, Amundsen 1986, Palas 1990, Masterson 1992]
- trimer (1 * 115000 + 1 * 107000 + 1 * 68000); Haemophilus influenzae [Telander Muskavitch 1981]
- trimer (1 * 140000 + 1 * 130000 + 1 * 65000, SDS-PAGE); Escherichia coli [Dykstra 1989, Boehmer 1991]

References:
[Lehman 1971] Lehman, I.R. Bacterial deoxyribonucleases (1971), The Enzymes, 3rd Ed. (Boyer, P. D. , ed. ), 4, 251-270.
[Telander Muskavitch 1981] Telander Muskavitch, K.M.; Linn, S. recBC-like enzymes:exonuclease V deoxyribonucleases (1981), The Enzymes, 3rd Ed. (Boyer, P. D. , ed. ), 14, 233-250.
[Goldmark 1972] Goldmark, P.J.; Linn, S. Purification and properties of the recBC DNase of Escherichia coli K-12 (1972), J. Biol. Chem., 247, 1849-1860.
[Wright 1971] Wright, M.; Buttin, G. The isolation and characterization from Escherichia coli of an adenosine triphosphate-dependent deoxyribonuclease directed by rec B, C genes (1971), J. Biol. Chem., 246, 6543-6555.
[Oishi 1969] Oishi, M. An ATP-dependent deoxyribonuclease from Escherichia coli with a possible role in genetic recombination (1969), Proc. Natl. Acad. Sci. USA, 64, 1292-1299.
[Karu 1973] Karu, A.E.; MacKay, V.; Goldmark, P.J.; Linn, S. The recBC deoxyribonuclease of Escherichia coli K-12. Substrate specificity and reaction intermediates (1973), J. Biol. Chem., 248, 4874-4884.
[Van Dorp 1975] Van Dorp, B.; Benne, R.; Palitti, F. The ATP-dependent DNAase from Escherichia coli rorA: a nuclease with changed enzymatic properties (1975), Biochim. Biophys. Acta, 395, 446-454.
[Karu 1975] Karu, A.E.; Sakaki, Y.; Echols, H.; Linn, S. The gamma protein specified by bacteriophage gamma. Structure and inhibitory activity for the recBC enzyme of Escherichia coli (1975), J. Biol. Chem., 250, 7377-7387.
[Eichler 1977] Eichler, D.C.; Lehman, I.R. On the role of ATP in phosphodiester bond hydrolysis catalyzed by the recBC deoxyribonuclease of Escherichia coli (1977), J. Biol. Chem., 252, 499-503.
[Rosamond 1979] Rosamond, J.; Telander, K.M.; Linn S. Modulation of the action of the recBC enzyme of Escherichia coli K-12 by Ca2+ (1979), J. Biol. Chem., 254, 8646-8652.
[Finch 1986a] Finch, P.W.; Storey, A.; Brown, K.; Brown, K.; Hickson, I.D.; Emmerson, P.T. Complete nucleotide sequence of recD, the structural gene for the alpha subunit of Exonuclease V of Escherichia coli (1986), Nucleic Acids Res., 14, 8583-8594.
[Roman 1989a] Roman, L.J.; Kowalczykowski, S.C. Characterization of the adenosinetriphosphatase activity of the Escherichia coli RecBCD enzyme: relationship of ATP hydrolysis to the unwinding of duplex DNA (1989), Biochemistry, 28, 2873-2881.
[Roman 1989b] Roman, L.J.; Kowalczykowski, S.C. Characterization of the helicase activity of the Escherichia coli RecBCD enzyme using a novel helicase assay (1989), Biochemistry, 28, 2863-2873.
[Schaus 1980] Schaus, N.A.; Wright, A. Inhibition of Escherichia coli exonuclease V by bacteriophage Mu (1980), Virology, 102, 214-217.
[Dykstra 1989] Dykstra, C.C.; Palas, K.M.; Kushner, S.R. Purification and characterization of exonuclease V from Escherichia coli K-12 (1989), Cold Spring Harbor Symp. Quant. Biol., 49, 463-467.
[Orlosky 1976] Orlosky, M.; Smith, H.O. Action of ATP-dependent DNase from Hemophilus influenzae on cross-linked DNA molecules (1976), J. Biol. Chem., 251, 6117-6121.
[Palitti 1979] Palitti, F.; Vellante, A.; Cerio-Ventura, G.; Fasella, P.; Salerno, C. The kinetics of ATP-dependent exonuclease V from Micrococcus lysodeikticus. A Michaelian dependence on DNA concentration (1979), Eur. J. Biochem., 97, 147-153.
[Burgers 1988] Burgers, P.M.J.; Bauer, G.A.; Tam, L. Exonuclease V from Saccharomyces cerevisiae. A 5-3-deoxyribonuclease that produces dinucleotides in a sequential fashion (1988), J. Biol. Chem., 263, 8099-8105.
[Doly 1981] Doly, J.; Le Roscouet, D.; Anagnostopoulos, C. Substrate specificity and adenosine triphosphatase activity of the ATP-dependent deoxyribonuclease of Bacillus subtilis (1981), Eur. J. Biochem., 114, 493-499.
[Young 1981] Young, D.B.; Rosamond, J. Studies on the mechanism of action of the ATP-dependent DNAase from Alcaligenes faecalis (1981), Eur. J. Biochem., 114, 285-292.
[Banfalvi 1983] Banfalvi, G.; Csuzi, S.; Antoni, F. Resolution and reconstitution of the rec BC deoxyribonuclease of Escherichia coli (1983), FEBS Lett., 164, 28-32.
[Amundsen 1986] Amundsen, S.K.; Taylor, A.F.; Chaudhury, A.M.; Smith, G.R. recD: the gene for an essential third subunit of exonuclease V (1986), Proc. Natl. Acad. Sci. USA, 83, 5558-5562.
[Palas 1990] Palas, K.M.; Kushner, S.R. Biochemical and physical characterization of exonuclease V from Escherichia coli. Comparison of the catalytic activities of the RecBC and RecBCD enzymes (1990), J. Biol. Chem., 265, 3447-3454.
[Murphy 1991] Murphy, K.C. Lambda Gam protein inhibits the helicase and chi-stimulated recombination activities of Escherichia coli RecBCD enzyme (1991), J. Bacteriol., 173, 5808-5821.
[Boehmer 1991] Boehmer, P.E.; Emmerson, P.T. Escherichia coli RecBCD enzyme: inducible overproduction and reconstitution of the ATP-dependent deoxyribonuclease from purified subunits (1991), Gene, 102, 1-6.
[Masterson 1992] Masterson, C.; Boehmer, P.E.; McDonald, F.; Chaudhuri, S.; Hickson, I.D.; Emmerson, P.T. Reconstitution of the activities of the RecBCD holoenzyme of Escherichia coli from the purified subunits (1992), J. Biol. Chem., 267, 13564-13572.
[Eggleston 1993] Eggleston, A.K.; Kowalczykowski, S.C. Biochemical characterization of a mutant recBCD enzyme, the recB2109CD enzyme, which lacks chi-specific, but not non-specific, nuclease activity (1993), J. Mol. Biol., 231, 605-620.
[Murphy 1994] Murphy, K.C. Biochemical characterization of P22 phage-modified Escherichia coli RecBCD enzyme (1994), J. Biol. Chem., 269, 22507-22516.
[Amundsen 2002] Amundsen, S.K.; Taylor, A.F.; Smith, G.R. A domain of RecC required for assembly of the regulatory RecD subunit into the Escherichia coli RecBCD holoenzyme (2002), Genetics, 161, 483-492.
[Arnold 2000] Arnold, D.A.; Kowalczykowski, S.C. Facilitated loading of RecA protein is essential to recombination by RecBCD enzyme (2000), J. Biol. Chem., 275, 12261-12265.
[Wang 2000] Wang, J.; Chen, R.; Julin, D.A. A single nuclease active site of the Escherichia coli RecBCD enzyme catalyzes single-stranded DNA degradation in both directions (2000), J. Biol. Chem., 275, 507-513.
[Jockovich 2001] Jockovich, M.E.; Myers, R.S. Nuclease activity is essential for RecBCD recombination in Escherichia coli (2001), Mol. Microbiol., 41, 949-962.
[Chedin 2002] Chedin, F.; Kowalczykowski, S.C. A novel family of regulated helicases/nucleases from Gram-positive bacteria: insights into the initiation of DNA recombination (2002), Mol. Microbiol., 43, 823-834.
[Blanco 2001] Blanco, P.R.; Brewer, L.R.; Corzett, M.; Balhorn, R.; Yeh, Y.; Kowalczykowski, S.C.; Baskin, R.J. Processive translocation and DNA unwinding by individual RecBCD enzyme molecules (2001), Nature, 409, 374-378.
[Kulkarni 2004] Kulkarni, A.; Julin, D.A. Specific inhibition of the E.coli RecBCD enzyme by Chi sequences in single-stranded oligodeoxyribonucleotides (2004), Nucleic Acids Res., 32, 3672-3682.
[Amundsen 2000] Amundsen, S.K.; Taylor, A.F.; Smith, G.R. The RecD subunit of the Escherichia coli RecBCD enzyme inhibits RecA loading, homologous recombination, and DNA repair (2000), Proc. Natl. Acad. Sci. USA, 97, 7399-7404.
[Vlahovic 2000] Vlahovic, K.; Petranovic, M.; Zahradka, D.; Petranovic, D. Progressive loss of lambda prophage recombinogenicity in UV-irradiated Escherichia coli: the role of RecBCD enzyme (2000), Res. Microbiol., 151, 727-738.
[Sun 2006] Sun, J.Z.; Julin, D.A.; Hu, J.S. The nuclease domain of the Escherichia coli RecBCD enzyme catalyzes degradation of linear and circular single-stranded and double-stranded DNA (2006), Biochemistry, 45, 131-140.
[Handa 1004] Handa, N.; Kowalczykowski, S.C. A RecA mutant, RecA(730), suppresses the recombination deficiency of the RecBC(1004)D-chi* interaction in vitro and in vivo (2007), J. Mol. Biol., 365, 1314-1325.
[Datta 2008] Datta, S.; Costantino, N.; Zhou, X.; Court, D.L. Identification and analysis of recombineering functions from Gram-negative and Gram-positive bacteria and their phages (2008), Proc. Natl. Acad. Sci. USA, 105, 1626-1631.
[Roberts 2011] Roberts, G.; Cooper, L.; White, J.; Su, T.; Zipprich, J.; Geary, P.; Kennedy, C.; Dryden, D. An investigation of the structural requirements for ATP hydrolysis and DNA cleavage by the EcoKI type I DNA restriction and modification enzyme (2011), Nucleic Acids Res., 39, 7667-7676.
[Pavankumar 2010] Pavankumar, T.; Sinha, A.; Ray, M. All three subunits of RecBCD enzyme are essential for DNA repair and low-temperature growth in the Antarctic Pseudomonas syringae Lz4W (2010), PLoS ONE, 5, e9412.
[Choi 2014] Choi, W.; Jang, S.; Harshey, R. Mu transpososome and RecBCD nuclease collaborate in the repair of simple Mu insertions (2014), Proc. Natl. Acad. Sci. USA, 111, 14112-14117.
[Leung 2018] Leung, W.Y.; Chung, L.H.; Kava, H.W.; Murray, V. RecBCD (exonuclease V) is inhibited by DNA adducts produced by cisplatin and ultraviolet light (2018), Biochem. Biophys. Res. Commun., 495, 666-671 .
[Wilkinson 2016] Wilkinson, M.; Chaban, Y.; Wigley, D.B. Mechanism for nuclease regulation in RecBCD (2016), eLife, 5, e18227 .
[Amundsen 2019] Amundsen, S.K.; Smith, G.R. The RecB helicase-nuclease tether mediates Chi hotspot control of RecBCD enzyme (2019), Nucleic Acids Res., 47, 197-209 .
[Gurung 2020] Gurung, D.; Blumenthal, R.M. Distribution of RecBCD and AddAB recombination-associated genes among bacteria in 33 phyla (2020), Microbiology, 166, 1047-1064.